A drug

[Properties]
  Formula: C5589H8635N1521O1732S40
  Exact mass: 126051.3197
  Mol weight: 126129.19
  Type: Peptide Bispecific antibody
  Sequence: (A chain) EVQLVESGGG LVQPGGSLRL SCAASGFTFS SYWMHWVRQV PGKGLVWVSR ISSDASRTIY ADSVKGRFTI SRDNAKNTLY LQMNSLRAED TAVYYCARGE DHDILTGYPI RGQGTTVTVS SGGGGSGGGG SGGGGSEVQL VESGGGLVQP GGSLRLSCAA SGFTFSSYWM HWVRQVPGKG LVWVSRISSD ASRTIYADSV KGRFTISRDN AKNTLYLQMN SLRAEDTAVY YCARGEDHDI LTGYPIRGQG TTVTVSSASE PKSSDKTHTC PPCPAPEAAG APSVFLFPPK PKDTLMISRT PEVTCVVVDV SHEDPEVKFN WYVDGVEVHN AKTKPREEQY NSTYRVVSVL TVLHQDWLNG KEYKCKVSNK ALPAPIEKTI SKAKGQPREP QVCTLPPSRE EMTKNQVSLS CAVKGFYPSD IAVEWESNGQ PENNYKTTPP VLDSDGSFFL VSKLTVDKSR WQQGNVFSCS VMHEALHNHY TQKSLSLSPG K (B chain) EVQLVESGGG LVQPGGSLKL SCAASGFTFS TYAMNWVRQA SGKGLEWVGR IRSKYNNYAT YYADSVKDRF TISRDDSKNT AYLQMNSLKT EDTAVYYCTR HGNFGNSYVS WFAYWGQGTL VTVSSASTKG PSVFPLAPSS KSTSGGTAAL GCLVKDYFPE PVTVSWNSGA LTSGVHTFPA VLQSSGLYSL SSVVTVPSSS LGTQTYICNV NHKPSNTKVD KKVEPKSCDK THTCPPCPAP EAAGAPSVFL FPPKPKDTLM ISRTPEVTCV VVDVSHEDPE VKFNWYVDGV EVHNAKTKPR EEQYNSTYRV VSVLTVLHQD WLNGKEYKCK VSNKALPAPI EKTISKAKGQ PREPQVYTLP PCREEMTKNQ VSLWCLVKGF YPSDIAVEWE SNGQPENNYK TTPPVLDSDG SFFLYSKLTV DKSRWQQGNV FSCSVMHEAL HNHYTQKSLS LSPGK (C chain) QAVVTQEPSL TVSPGGTVTL TCRSSTGAVT TSNYANWVQQ KPGQAPRGLI GGTNKRAPWT PARFSGSLLG DKAALTLLGA QPEDEAEYFC ALWYSNLWVF GGGTKLTVLG QPKAAPSVTL FPPSSEELQA NKATLVCLIS DFYPGAVTVA WKADSSPVKA GVETTTPSKQ SNNKYAASSY LSLTPEQWKS HRSYSCQVTH EGSTVEKTVA PTECS (Disulfide bridge: A22-A96, A158-A232, A270-B234, A273-B237, A305-A365, A393-B362, A411-A469, B22-B98, B152-B208, B228-C214, B269-B329, B375-B433, C22-C90, C137-C196)

[Efficacy]
  Antineoplastic

[Targets]
  CLDN18
  CD3E

[Pathways of the targets]
  Cornified envelope formation (hsa04382)
  Cell adhesion molecule (CAM) interaction (hsa04514)
  Tight junction (hsa04530)
  Hematopoietic cell lineage (hsa04640)
  Th1 and Th2 cell differentiation (hsa04658)
  Th17 cell differentiation (hsa04659)
  T cell receptor signaling pathway (hsa04660)

This drug is Tixentamig (USAN/INN).
KEGG drug D13369

[Classification]
  Target-based classification of drugs > Cell surface molecules and ligands > Other cell surface molecules > CD molecules > CD3E
  Target-based classification of drugs > Cell surface molecules and ligands > Other cell surface molecules > Other > CLDN18

[Comment]
  Treatment of advanced and metastatic solid tumors

[Cross-references]
  CAS: 2969220-04-8
